Novobiocin biosynthesis in Escherichia coli
Subsystem of Escherichia coli str. B substr. BL21(DE3) (BioModels MODEL2408040002), a genome-scale metabolic model of Escherichia coli. It holds 2 reactions and 4 genes.
The model assigns no subsystems; reactions are grouped by the KEGG pathway of their KEGG reaction, so a group may be only a fragment of its pathway.

1. Prephenate dehydrogenase, EC 1.3.1.12
   Nicotinamide adenine dinucleotide + Prephenate => 3-(4-Hydroxyphenyl)pyruvate + CO2 + Nicotinamide adenine dinucleotide - reduced  (cytosol)
   Genes: tyrA [ECD_02489]

2. Tyrosine transaminase, EC 2.6.1.1, 2.6.1.5, 2.6.1.57, 2.6.1.9
   2-Oxoglutarate + L-Tyrosine <=> 3-(4-Hydroxyphenyl)pyruvate + L-Glutamate  (cytosol)
   Genes: aspC [ECD_00932] or tyrB [ECD_03926] or ilvE [ECD_03648]